a (2E)-14-methylpentadec-2-enoyl-[acp] (cpd48425) in ModelSEED biochemistry

formula C30H54N3O9PR2S, charge 0; SMILES *[NH2+][C@@H](COP(=O)([O-])OCC(C)(C)[C@@H](O)C(=O)NCCC(=O)NCCSC(=O)/C=C/CCCCCCCCCCC(C)C)C(*)=O

Synonyms: a (2E)-14-methylpentadec-2-enoyl-[acyl-carrier protein]

MetaCyc 14-Methyl-Pentadec-2-enoyl-ACPs

Formed in:
- NAD + a 14-methylpentadecanoyl-[acp] <=> NADH + H+ + a (2E)-14-methylpentadec-2-enoyl-[acp] (rxn57391)
- NADP + a 14-methylpentadecanoyl-[acp] <=> NADPH + H+ + a (2E)-14-methylpentadec-2-enoyl-[acp] (rxn57671)
- a (3R)-3-hydroxy-14-methylpentadecanoyl-[acp] <=> H2O + a (2E)-14-methylpentadec-2-enoyl-[acp] (rxn58010)